# embryonic ectoderm development
Class: enzyme
Family: Neutral sphingomyelinase coupling factors
Genes: human EED; mouse Eed; rat Eed

Ligands:
MAK683 (allosteric modulator, negative; pIC50 8.2; human)
pociredir (allosteric modulator, negative; pKd 8.6; human)
rinzimetostat (allosteric modulator, negative; pIC50 7.0; human)
A-395 (inhibitor, binding, selective; pKi 9.4; human; PMID 28135237)
AZ14117230 (inhibitor, binding; pKd 9.3; human; PMID 31786184)